MNXR176861: RXN-4762.c

Reaction: malonyl-CoA + ATP + ononin + H2O = diphosphate + formononetin 7-O-glucoside-6''-O-malonate + CoA + AMP
Mass and charge balanced.
Compounds:
- malonyl-CoA (MNXM1106093; chebi:57384), C24H33N7O19P3S, charge -5, SMILES CC(C)(COP(=O)([O-])OP(=O)([O-])OC[C@H]1O[C@@H](N2C=NC3=C2N=CN=C3N)[C@H](O)[C@@H]1OP(=O)([O-])[O-])[C@@H](O)C(=O)NCCC(=O)NCCSC(=O)CC(=O)[O-]
- ATP (MNXM3; chebi:30616), C10H12N5O13P3, charge -4, SMILES NC1=NC=NC2=C1N=CN2[C@@H]1O[C@H](COP(=O)([O-])OP(=O)([O-])OP(=O)([O-])[O-])[C@@H](O)[C@H]1O
- ononin (MNXM733814; chebi:7775), C22H22O9, charge 0, SMILES COC1=CC=C(C2=COC3=CC(O[C@@H]4O[C@H](CO)[C@@H](O)[C@H](O)[C@H]4O)=CC=C3C2=O)C=C1
- H2O (WATER; mnx:WATER), H2O, charge 0, SMILES [H]O[H]
- diphosphate (MNXM11; chebi:33019), HO7P2, charge -3, SMILES [H]OP(=O)([O-])OP(=O)([O-])[O-]
- formononetin 7-O-glucoside-6''-O-malonate (MNXM1371848; chebi:80389), C25H24O12, charge 0, SMILES COC1=CC=C(C2=COC3=CC(O[C@@H]4O[C@H](COC(=O)CC(=O)O)[C@@H](O)[C@H](O)[C@H]4O)=CC=C3C2=O)C=C1
- CoA (MNXM727276; chebi:57287), C21H32N7O16P3S, charge -4, SMILES CC(C)(COP(=O)([O-])OP(=O)([O-])OC[C@H]1O[C@@H](N2C=NC3=C2N=CN=C3N)[C@H](O)[C@@H]1OP(=O)([O-])[O-])[C@@H](O)C(=O)NCCC(=O)NCCS
- AMP (MNXM728294; chebi:456215), C10H12N5O7P, charge -2, SMILES NC1=NC=NC2=C1N=CN2[C@@H]1O[C@H](COP(=O)([O-])[O-])[C@@H](O)[C@H]1O
EC numbers: 2.3.1.115 (isoflavone-7-O-beta-glucoside 6''-O-malonyltransferase)

The same reaction in each source database:
- ModelSEED rxn24008 (RXN-4762.c): H2O + ATP + Malonyl-CoA + Ononin = CoA + PPi + AMP + 2 H+ + formononetin-7-O-glucoside-6''-malonate
